Cyclooxygenase pathway 10 (Mouse)
GO-CAM causal activity model. Organism: Mus musculus.

Activities:
1. prostaglandin-D synthase activity, enabled by Hpgds [mutant phenotype: PMID 17715133]
   occurs in: endoplasmic reticulum lumen [PMID 3117794]
   part of: cyclooxygenase pathway (primary output prostaglandin D2(1-)) [PMID 17993463]
   primary input: prostaglandin H2(1-)
   primary output: prostaglandin D2(1-)
2. peroxidase activity, enabled by Ptgs1 [direct assay: PMID 8914934]
   primary input: prostaglandin G2(1-)
   primary output: prostaglandin H2(1-)
3. oxidoreductase activity, acting on paired donors, with incorporation or reduction of molecular oxygen, enabled by Ptgs1 [direct assay: PMID 8914934]
   primary input: arachidonate
   primary output: prostaglandin G2(1-)
Other statements:
- prostaglandin-endoperoxide synthase activity (made of oxidoreductase activity, acting on paired donors, with incorporation or reduction of molecular oxygen, peroxidase activity; part of cyclooxygenase pathway (primary output prostaglandin D2(1-)); occurs in endoplasmic reticulum lumen) [direct assay, mutant phenotype: PMID 17993463, PMID 8521478, PMID 8914934, PMID 9013559]
- transporter activity (primary output prostaglandin H2(1-); primary input prostaglandin H2(1-))

Gene products: Hpgds, Ptgs1